IMP biosynthesis via de novo pathway in Prochlorococcus marinus subsp. pastoris (strain CCMP1986 / NIES-2087 / MED4)

Class: Purine metabolism

Sub-pathway: 5-amino-1-(5-phospho-D-ribosyl)imidazole-4-carboxamide from 5-amino-1-(5-phospho-D-ribosyl)imidazole-4-carboxylate
Step 1 of 2: Phosphoribosylaminoimidazole-succinocarboxamide synthase, gene purC (PMM1339), UniProt Q7V0C7, EC 6.3.2.6
  5-amino-1-(5-phospho-D-ribosyl)imidazole-4-carboxylate + L-aspartate + ATP = (2S)-2-[5-amino-1-(5-phospho-beta-D-ribosyl)imidazole-4-carboxamido]succinate + ADP + phosphate + 2 H(+) [RHEA:22628]
  Evidence for the pathway: by sequence model

Sub-pathway: 5-formamido-1-(5-phospho-D-ribosyl)imidazole-4-carboxamide from 5-amino-1-(5-phospho-D-ribosyl)imidazole-4-carboxamide (10-formyl THF route)
Step 1 of 1: Bifunctional purine biosynthesis protein PurH, gene purH (PMM0266), UniProt Q7TUG1, EC 2.1.2.3, 3.5.4.10
  (6R)-10-formyltetrahydrofolate + 5-amino-1-(5-phospho-beta-D-ribosyl)imidazole-4-carboxamide = 5-formamido-1-(5-phospho-D-ribosyl)imidazole-4-carboxamide + (6S)-5,6,7,8-tetrahydrofolate [RHEA:22192]
  IMP + H2O = 5-formamido-1-(5-phospho-D-ribosyl)imidazole-4-carboxamide [RHEA:18445]
  Evidence for the pathway: by sequence model

Sub-pathway: IMP from 5-formamido-1-(5-phospho-D-ribosyl)imidazole-4-carboxamide
Step 1 of 1: Bifunctional purine biosynthesis protein PurH, gene purH (PMM0266), UniProt Q7TUG1, EC 2.1.2.3, 3.5.4.10
  (6R)-10-formyltetrahydrofolate + 5-amino-1-(5-phospho-beta-D-ribosyl)imidazole-4-carboxamide = 5-formamido-1-(5-phospho-D-ribosyl)imidazole-4-carboxamide + (6S)-5,6,7,8-tetrahydrofolate [RHEA:22192]
  IMP + H2O = 5-formamido-1-(5-phospho-D-ribosyl)imidazole-4-carboxamide [RHEA:18445]
  Evidence for the pathway: by sequence model

Sub-pathway: N(2)-formyl-N(1)-(5-phospho-D-ribosyl)glycinamide from N(1)-(5-phospho-D-ribosyl)glycinamide (formate route)
Step 1 of 1: Formate-dependent phosphoribosylglycinamide formyltransferase, gene purT (PMM1004), UniProt Q7V179, EC 6.3.1.21
  N(1)-(5-phospho-beta-D-ribosyl)glycinamide + formate + ATP => N(2)-formyl-N(1)-(5-phospho-beta-D-ribosyl)glycinamide + ADP + phosphate + H(+) [RHEA:24829]
  Evidence for the pathway: by sequence model

Sub-pathway: 5-amino-1-(5-phospho-D-ribosyl)imidazole from N(2)-formyl-N(1)-(5-phospho-D-ribosyl)glycinamide
Step 1 of 2: Phosphoribosylformylglycinamidine synthase subunit PurL, gene purL (PMM0003), UniProt Q7V3R5, EC 6.3.5.3
  N(2)-formyl-N(1)-(5-phospho-beta-D-ribosyl)glycinamide + L-glutamine + ATP + H2O = 2-formamido-N(1)-(5-O-phospho-beta-D-ribosyl)acetamidine + L-glutamate + ADP + phosphate + H(+) [RHEA:17129]
  Location: Cytoplasm
  Function: Part of the phosphoribosylformylglycinamidine synthase complex involved in the purines biosynthetic pathway. Catalyzes the ATP-dependent conversion of formylglycinamide ribonucleotide (FGAR) and glutamine to yield formylglycinamidine ribonucleotide (FGAM) and glutamate. The FGAM synthase complex is composed of three subunits. PurQ produces an ammonia molecule by converting glutamine to glutamate. PurL transfers the ammonia molecule to FGAR to form FGAM in an ATP-dependent manner. PurS interacts with PurQ and PurL and is thought to assist in the transfer of the ammonia molecule from PurQ to PurL.
  Evidence for the pathway: by sequence model
Step 1 of 2: Phosphoribosylformylglycinamidine synthase subunit PurQ, gene purQ (PMM0780), UniProt Q7V1S5, EC 6.3.5.3, 3.5.1.2
  N(2)-formyl-N(1)-(5-phospho-beta-D-ribosyl)glycinamide + L-glutamine + ATP + H2O = 2-formamido-N(1)-(5-O-phospho-beta-D-ribosyl)acetamidine + L-glutamate + ADP + phosphate + H(+) [RHEA:17129]
  L-glutamine + H2O = L-glutamate + NH4(+) [RHEA:15889]
  Location: Cytoplasm
  Function: Part of the phosphoribosylformylglycinamidine synthase complex involved in the purines biosynthetic pathway. Catalyzes the ATP-dependent conversion of formylglycinamide ribonucleotide (FGAR) and glutamine to yield formylglycinamidine ribonucleotide (FGAM) and glutamate. The FGAM synthase complex is composed of three subunits. PurQ produces an ammonia molecule by converting glutamine to glutamate. PurL transfers the ammonia molecule to FGAR to form FGAM in an ATP-dependent manner. PurS interacts with PurQ and PurL and is thought to assist in the transfer of the ammonia molecule from PurQ to PurL.
  Evidence for the pathway: by sequence model
Step 2 of 2: Phosphoribosylformylglycinamidine cyclo-ligase, gene purM (PMM1589), UniProt Q7UZR7, EC 6.3.3.1
  2-formamido-N(1)-(5-O-phospho-beta-D-ribosyl)acetamidine + ATP = 5-amino-1-(5-phospho-beta-D-ribosyl)imidazole + ADP + phosphate + H(+) [RHEA:23032]
  Location: Cytoplasm
  Evidence for the pathway: by sequence model
